Reaction: trans-Cinnamate <-> trans-3-Hydroxycinnamate (SABIO-RK)
Pathways: Degradation of aromatic compounds; Metabolic pathways; Microbial metabolism in diverse environments; Phenylalanine metabolism
KEGG Reaction: R06781